Transcription factor: GATA1 (GATA binding protein 1)
Organism: Homo sapiens
Source: HTRIdb
Content: experimentally verified transcription factor binding to human genes, grouped by technique and paper

Chromatin Immunoprecipitation coupled with deep sequencing, PMID 19941826 (3351):
MAP1LC3B2 SHC1 B4GALT1 PTGIS IL10RA IARS2 ADTRP IER3 UBE2H GGT7 SLC6A19 CBX8 DDR1 CBX3 KNCN CLDN14 FANCD2 GAD1 JARID2 PSMB2 UNC5CL RGL4 SLC3A2 HIP1 ZMYM4
SMAD5 RASGRP1 CD2BP2 UCHL5 SLC14A1 SCAF4 ALG14 HNRNPA2B1 HTT MAP3K4 PRIMPOL VSTM2L PDCD6IP GPX3 LEF1 ELAPOR1 DPY19L3 SPMIP3 GDPD5 SLC6A8 STMN1 YWHAQ H2AC12 PPARG MTMR3
MTFR1L SRSF4 EZH2 CLIP3 PCSK7 EPHA3 PRKCB ACTN1 KIF2A HLF LPIN2 TPP2 SYPL1 E2F3 SLC35F3 COLGALT2 MTURN RTTN MAPRE3 RAD51B LTBP1 ARHGEF10L ALAS2 MECOM NDEL1
RAB4A AHNAK COX4I2 TBXAS1 FN1 RSU1 CAPZA3 MSL3 ENO1 ELL2 EPS15 HTATIP2 CRLF3 EDEM2 ZNF507 SPTAN1 MYCL UTRN WBP1L ATP11B AASDH DNAI2 PPA1 OSBPL9 CDC14A
FOS ERVFRD-1 MSL2 B3GNT2 RHAG TMEM107 SQOR PIP5K1C LUZP1 PFDN1 MMP2 UIMC1 DIPK1A RALGDS CBLB GRIA1 ROR2 DHRS3 MYO18B CDCA4 RNF175 AGBL5 H4C4 RIN1 C5AR2
OGA TIGAR TRAP1 DYRK3 ELMO1 MRPL52 ELP6 CRTC1 FBXO42 HJURP OR8G2P USP20 KIF9 NKIRAS1 TATDN3 HEMGN FSD2 BRME1 GNG8 ARHGAP18 NCOA4 SLCO2B1 GEMIN8 C5orf24 ADRA1A
OPN1SW PABPC1 SCPEP1 CERS4 SLC1A5 PNPLA6 OSBPL8 TLE2 HOXC12 STAP2 ERC1 CNTN5 CILP TENM4 NME7 TBC1D3P5 G6PC2 POC1A MYB PTPRC CDH23 TGM2 CAV2 ALKBH8 MFN1
E2F2 SGO1 FKTN SLC24A2 HUS1B COL1A1 NFIC H2AC15 ABCF2 GPC6 LRIF1 EXO1 AAK1 EIF2B1 INPP5B NFYC ZNF521 FPR3 RAPGEF6 ENKUR BLTP3A CAMTA1 PRDM1 SPECC1 GOLGA8B
THOC2 ZNF92 XPO7 GJA10 CBY1 MSH3 MGAT5 EXPH5 STK11 RBP5 NDUFA5 OSBPL5 CSF3R KRTAP10-6 BIN3 CCDC6 ZNF792 PSEN2 ZNF703 ASB3 CBLL1 MYBL2 KAT6B MTHFD1L TSGA10
RPL10A NEMF SLC27A5 ABCA7 CCDC124 ULK4 EPHX2 TSGA10IP SMAD6 CA1 IFITM3 FOXN3 PRKCQ DNAJC9 ZNRF1 STBD1 MRPL18 KAT2B NEBL SLC25A51 GGCX GEMIN7 CCDC47 TEC TUBB2B
CYB561 SYT6 SPATA6 FOSL2 AHDC1 PAF1 CORO1C NCS1 RAP1GAP TEX13A ADGRG1 COX7C TRIM63 EXOC6B INO80C TPM4 FDXR CD55 FAM110A HOXB9 SLC25A52 RGS20 PSTPIP2 TENT5C GPR146
440867 B3GNT8 CHD2 ZNF804B RAB42 NCKAP1 FBXO6 TGFBR1 TMEM87B CHD7 NOCT TSHZ2 FABP6 CIMIP4 BCAR3 DNAJB9 PTPRU WDR27 JKAMP MAP3K7 MLXIPL PIGM MAGEF1 LRP8 SPMIP8
GINS2 DNAH14 ZBTB38 RAP1A RALY DNM2 OXTR TEAD4 HTR4 ANO1 PYY BTC POLR3B CCNQP1 SVEP1 PRDM8 FTCD RFLNA HDHD3 ALDH1A1 CAST LINC01140 HMGB1P1 CABCOCO1 CCDC125
ANPEP RANBP2 ABCB10 TNIK IL13 TYW1B PDE4A CEPT1 SLC13A4 TADA3 NDUFS4 LRRC4C SLC9A8 CCNG1 VAV2 CELSR1 COMMD3 H2BC13 LILRB3 STX16 WNT3 STK3 RNF217 ABCB11 TP53TG1
COL27A1 MPP1 KCNH2 IPO8 CLU KRTCAP3 VIPR2 PACSIN2 NDUFA12 FAM229B DMAP1 SLC7A6 DRC4 MAS1L COX7A2L HS3ST4 SDC4 KDM4B RIOK1 AQP8 LINC00523 ZNF445 BTG2 CDRT4 DDC
TMEM132E EPHA2 PP2D1 ART4 TRAF4 RPL38 SYNPO RIPOR1 BANP ZNF23 ART3 EEIG2 TIMELESS SRSF3 CTR9 KCTD7 PDE7A MRO WDR18 LTA ACOT7 LRRC61 SLC43A1 BRD2 AP2S1
FOXO3 MYD88 DYNLT1 USP12 C6orf89 IBTK CR1L TRIM71 STAR C1orf116 C1orf105 SPTBN1 CAPN1 TIGD3 RASGRP4 QSOX2 PIGQ GPR18 KLHL32 RNASET2 RUNX1T1 ARMC3 RYR1 MAN1C1 TMEM72
PHYHIP FGD6 CDK15 SLC71A1 EN1 UBE2O NOL4L TPD52L1 JUN PPP6R3 A1BG TSPAN8 ARID3B SELENBP1 POLD4 TUFT1 CLUL1 HPGD NAA38 RACGAP1 NPRL3 IDH2 BEGAIN LINC02897 SLC40A1
PCF11 CTCF SLC60A2 UBALD2 SECTM1 ZNF451 EFCC1 FOXN2 MYLK3 RWDD4 RHEX LRRC8B CCDC71L TTC7B BCAS3 S100G EXD3 HAPLN2 WDR88 S1PR1 GCK SELPLG PKP1 IPCEF1 RNF19B
NUDT12 ACE2 FAM117A PITX1 PIK3R1 DPYSL2 DCTN4 CYP2J2 RNF43 NDST1 NARF PRY RTL9 HES1 FEN1 DEFB134 TSPYL5 AP3M1 CNKSR1 MLH1 MAN2B1 SH2D1B LRRC10 GALNT5 CXXC1
EHBP1L1 SRSF1 AQP9 ST6GALNAC6 ATP2A2 CRTAM KATNIP PDZK1IP1 MESD EXOG DLGAP1-AS1 CP FKBP8 TMEM171 C8G GMPR RBM19 DAPK1 TRIM48 ABCC5 ASAH1 PJA2 HADHA GATB HIVEP3
SMIM12 ASB1 SUPT4H1 POU2F1 TESC PHLDB1 NCMAP BTN3A2 CABP2 CCT6B INMT CLK3 TMEM270 GRK7 ZBTB9 PPIF GABRG3 GCLC CEP162 TMEM9 SSR3 UBE2Q2 VRK1 GDF15 CD34
IFT122 SLC7A5 RABGAP1L ZBTB43 MPZL1 ARHGAP45 PISD ZDHHC7 KYAT1 HLTF PDGFB CTNND1 GPR84 KLF17 TNNI3 GALNT17 SLC35A2 NUAK1 HDAC11 MYLIP MAP2K3 TPT1P8 ATP1B3 PDXK CBX5
GTF2IRD2 DCTN1 RBAKDN PADI6 BAZ1A IL12RB2 CTNNBIP1 KIAA1191 GXYLT2 FXYD4 TFAP2B HM13 DAPK3 BCL2L13 LRRC47 MYC CEP250 NUDT9P1 FICD SEMA7A IFNLR1 TTBK1 CCL25 STH DCTN2
CCDC180 IL10 CDH1 LSR SLC7A8 SLC1A4 PDE8A PLEKHG6 EPB41L1 FOXN1 ANKRD9 CLEC16A ZNF669 GNG10 HSPA4 NUCB2 STX2 DOK5 NUMBL NBN ARF1 TSPAN18 KIF5A YIF1B PEX10
INSIG1 GAPVD1 GRK4 TEKT5 ZNF354A PTPRVP LRRC2 RFX1 BSCL2 XCL2 MROH8 SP3 CDC42EP4 ELP3 CREB3L2 PPOX DRC8 ATP8A2 IKBKE DLGAP1 CFAP418 VMA22 TMEM120A GZMM CYP26A1
DNM1 SRP72 HAAO HMGCS1 PPM1H MRGPRE STARD8 NR1I2 TUBA1B INTS9 CETN3 EGLN3 ALG10 SERPINB6 LAMA5 MICAL2 SMARCA5 IGSF3 FKBPL TARBP1 SH2D4B ASAP3 SPMIP2 TBC1D14 NUP210
ARMH4 RIMS3 TLE3 DTNBP1 TIMCCP1 F3 ASAP2 TSPAN7 RUNX1 LHX5 TRPC4 SELENOP NPAS2 STK31 LRGUK TRPM7 ZHX2 GSE1 TMEM68 MTHFS SMG5 GFI1B MYH9 ZNF542P ILF3
SLAMF6 AMPD3 CXCL2 SHANK2 TRPC3 TLCD4 UNC13D SHB MARK4 ANKRD55 CFAP251 ASCC2 OR13A1 UBXN10 SULT2A1 IBA57 ITPRIP SLC45A4 HK2 IQGAP2 MAFK LOC151760 ZNF696 PLCB2 MARK2
GOLT1A SLC29A3 CD2AP GRIN2D TTLL7 TJP1 KIF3B AK4 RHBDD1 FAM234A CAPRIN2 ATP6AP2 LINC02905 NUDT5 CPSF1 SIGLEC12 PPP6R1 FGD2 RESF1 TMEM131L CTSH DUSP6 PPFIA4 DOCK4 DHX9
LAMB4 SH2D6 SH3PXD2A RPAP1 NQO2 SHARPIN POGLUT3 MAP3K2 TRPV5 LMOD2 ZSCAN31 PLCL1 TAS2R41 ZC3H7B SPHK1 COL18A1 LINC01559 ZCCHC8 RAB6B ELAVL1 EXOSC10 ICA1 UTP11 RGS3 SNAP23
RAPGEF2 TMPRSS13 TRIM2 TRIM25 YPEL2 NUP43 IFIT1B IRS4 MACC1 TSLIG1 SH2B3 FAM76B ABHD2 AQP1 PPCDC MPZL3 NEURL4 ADAM30 CARHSP1 STRN3 TNFSF10 OLFM2 GPSM2 ATOSB TRPA1
RAVER1 PTPRJ CCDC174 TEX14 ZKSCAN3 RNPEPL1 SP4 ZNF324B FZD1 TMEM219 MLANA ARHGAP24 SSX2IP EI24 CD300LF SRRT RFC1 SLFN14 BCAT1 TFDP2 SNX16 SPRR2A MYO3B SNRPD2 ORAI2
NEK2 ITGA8 BICRA RGS9 DLAT KCNS2 UGT2B10 FER1L4 PIK3R2 P2RX4 MAD2L1BP ARK2N HES5 NSRP1 KCNQ5 PTPN14 GAD2 MED13 PLEKHH1 TMEM273 FBXO28 SCG3 GPX7 MTRR RPS6KA4
PDZD8 MAP2K2 SLC5A3 LINC00922 RTP3 SMARCD3 ID4 RHOH TTC27 GAB1 SLC22A23 GLB1 IFT70A BICD1 SAMM50 TTC23L HNRNPF PGA5 CD93 METTL5 NR2F2 DHRS12 MAST1 IFRD1 NR5A1
RHOBTB1 PLEKHM2 FBXL17 PLAAT5 NSMCE2 WDSUB1 PNPO EFHC2 ST6GALNAC4 PDIA4 SLC32A1 SPRING1 GLRA3 PTH2R NEK8 MACF1 GATA5 COPS5 SERTAD2 TRIM31 VWA8 PSD4 CHP1 KCNQ1DN ST3GAL3
CPOX RPRM KCNJ10 MTX2 DMXL1 RNF187 HBE1 SLC9A1 MYO1D THUMPD1 CCDC86 KLF4 CAB39 H2BC26 PPP2R5D KLHL18 PHTF2 RSAD2 CITED4 POLM ZNF582 ARHGAP23 EPS8L3 PLCD1 TLK1
FKRP GDF6 TNPO2 CCR4 ABCG2 ACOT9 PALD1 RRP15 LHX3 TMEM14EP DUS3L MIDEAS STARD13 LARP1 ST8SIA5 KRT19 PPP2R2A CPNE2 FZD4 ZNF787 DBR1 PPP1CB IL6 GLP1R CD4
SATB2 NDE1 PDP2 DNAH9 CD83 HSPA13 NCOA1 IQSEC1 SPTB PLK3 PDK1 GPRIN1 KLC2 ESR1 RIC1 NEUROD2 MAPKAP1 SMIM30 MNDA CBR4 DYNC2LI1 AHSA1 EPN2 RFX7 S100A7P3
CLCF1 MYO1A VEZT ZFPM1 LBR INVS AHI1 VIL1 KRT3 E4F1 FCHSD2 TBL1XR1 SPATA31H1 UTP25 XTBD1 ATG14 C10orf105 OBSCN ZFYVE28 PCMT1 NELFE CHST2 CCDC88B RRM1 DHRS9
BIN1 LTBP2 ACTR3 PNPLA8 KAT6A RFXANK MAGI1 MXD4 MARK3 MBOAT2 HIC1 ZFPM2 SND1 AMZ1 SH3BGRL3 NFKBIA NFATC1 RD3 CABIN1 NRF1 RSRP1 ZNF566 DHH FCHO2 HORMAD1
MAP3K5 PLAT LINC02912 HVCN1 BSG PLCL2 DCLRE1B HTR1E RCL1 CHPT1 BLVRB GRIN3A PRAM1 ADGRE5 WNT2B LRRC8D PDE2A PCSK6 ARHGAP28 TAF8 TFR2 RLBP1 SCMH1 CYP3A5 RNF130
MRPL37 FAXDC2 CEP131 KAT8 TRIM33 CHSY1 KLK1 HTRA3 CLVS1 IL18BP ARHGEF37 PLCB4 HCAR1 ZC3H12C NUDT3 GADD45A PARP12 ICAM2 CHM EPHB4 OAZ2 CMPK2 EFHB DCHS2 NSD3
CALB1 ACSBG2 NRDC SORCS1 BTF3 SAGE1 MYORG ASIC1 RHOT1 MAML2 UCK2 TFG EYA2 ACVRL1 TRIM58 ASTN2 ERGIC1 PLEKHA7 SLC18B1 NFAM1 ARL8B GSDMC PALMD ZNF414 GPCPD1
TINAGL1 BCL7B RGSL1 ORMDL3 LSMEM1 TIAM2 KIFBP GPX1 ZFAND6 EEF1G XIRP1 EMILIN2 IFFO1 FTH1 LCOR DOCK2 FNBP1L PITPNM2 ANGPT1 SAMD14 EML4 TKFC ZC3HAV1L MYO16 CRISP1
SLC25A37 SCAND2P TRIP10 TRIB2 FOXO1 PLS1 TNFRSF1A ACSBG1 ACKR5 PACC1 DERL1 MATN2 CCR9 CEBPB CRISPLD2 EP300 COL1A2 KLHDC4 BMF SLC39A10 NFKBIZ SYDE2 ITM2A USP31 ICAM5
DST LRRN3 SHISA4 RETREG3 ACSM4 FADS3 C1orf159 HBD RUNX2 VCAN TP53INP2 ACKR2 PPY2P KLHDC8B PRMT3 PKLR NDFIP1 GALNT2 RAB27A INPP4A PRXL2B ABCF3 DDIT4 DHODH CRISP3
MAP1B TIMM10 PRXL2A KCNN3 VWA5A STEAP3 FHAD1 TCF3 SH3BP5 AKAP4 CLIP1 VRK2 CYB5R4 FOXP1 MAN2A2 NKTR STX1A CEBPE PPAN GSTK1 EFHD2 PRKACG VPS13B JCAD DCUN1D5
NAA25 SYNPO2L CDHR3 CAPZA2 EGR1 BDH1 SNX5 PRKAB1 GORASP1 TEX2 EVI5L NFE2 CLXN SCAF11 PCGF1 TSPAN33 RBM27 PPP1R14D LINC02915 UBR3 SCRN2 HDDC3 KCNJ15 LTBP4 EPHA8
PCGF5 RNF10 PTPRT ZMIZ1-AS1 GMNN LAT IL1R1 DOHH EPB41 SPATA9 RAB31 ADD1 NOSTRIN VDAC2 TNFRSF6B ARL5A PLEK2 PPP1R21 ZNF273 NCOA5 TNS3 IL17RE STAT6 TNR SPATC1L
ACTBL2 IMMP2L KPNB1 EID1 CAT C20orf204 LRP12 CRYAB EED PCED1B CTPS1 KAZN CACNA1A STOML1 ADAT1 RICTOR SLC6A18 LDB1 SLC7A10 TMEM260 ADAT3 NUP85 TUBB2A CDKAL1 MAF
LRP2 CD99L2 MGAT3 CDRT15 CRY2 SLC5A11 LAMB3 KANK3 CMTM3 ATP6V1F FARS2 TMEM248 RAC1 SLC38A6 NGB PRP4K CSF1 FAT3 TBC1D22B DDOST DDX41 MTHFR CMTM6 CMBL TUBB3
NUP210L CAP1 TONSL ZNF219 FUOM ANKS1B ACSS2 HS3ST3A1 UBE2E1 KMT2A EXOSC7 RHOBTB3 SCN9A NAV2 CCDC12 PIP5K1P1 SLC30A3 KDM5B ANKRD27 BRWD3 MMRN1 GSR SUV39H2 COPZ1 TOB1
TNFAIP8 INKA1 CXCL12 CYP51A1 YJU2B TSPAN1 WDR7 RPUSD4 ARHGAP6 LINC01620 ACVR1B ITGB3 NFE2L2 PRR19 LINC01600 FSCN1 NAGLU LSM11 TRAK2 DNAJB6 ING1 CCL26 SCML1 PARVB PTP4A2
ASPH LIMS1 RTP5 ADCK1 LGALS8 DYDC2 FLVCR1 PSKH2 ELF2 LGI2 CACNA1I ADIG ATP5MG CHIT1 ZNF252P MKRN1 OSBP2 RHOU LEPROT SPOCD1 GLUD2 PIK3C2A RAB11FIP4 SIPA1L3 GABRB3
JPH4 RANBP3L H1-0 RAB3IL1 P2RY2 SFRP5 GCNT2 ENG ALDH1B1 CLPTM1L IYD CD59 SMIM3 MBOAT1 ZNF275 SLC6A9 CDCA7L AXIN1 NLK RBM38 L3MBTL1 DMRTB1 LGR4 GRAMD4 UBAC1
GDPGP1 GOLGA4 DDI2 DPF3 IL5RA LINC01116 RASSF10 POTEA C10orf71 CADM2 CTTNBP2 CCM2 ZNF622 ADNP GPX6 IPO11 IGFBPL1 LRRC71 LIMD2 OSBPL6 GABBR2 CLPB URI1 CTNNAL1 ALDH8A1
HERC1 BRD3 FYN ADAR TBCA C5orf15 POMK TBC1D2 KCNQ4 RPL11 CA12 DYRK1A TNFSF18 MYL4 ACTB SOX7 EGFL8 COL25A1 CCDC136 AMPH DKC1 MFSD12 CYB5A FBXL9P TNFRSF1B
COA7 CYTH1 TMC5 MED12 DNAJC19 DMXL2 CCDC162P SH2D4A URB2 TMEM120B RGS2 SLC2A1 BET1L TTC39A CERKL AVEN DYSF ATF7IP2 USP24 SEC63 CCDC27 IGF2BP3 TMEM177 CCSER2 CEP290
SMCO1 FAM222A ADCYAP1 GNA12 HPD RAD51C CUX1 STX3 IRAK2 TAF1B SNAI1 TGIF1 KLF3 VPS11 PLXNA2 MMEL1 BBC3 CNOT11 CORO2A PGLYRP4 DEFB132 COL9A3 OR52A1 DDX49 IL18RAP
NXPH1 MRPL35 ARRB1 WDTC1 MN1 SPATA16 GPR85 MED10 ZBTB7B REXO1 ZNF395 SPTA1 CALML3 HSF5 KIDINS220 FMO9P MUC21 NUP205 246734 SLC9A5 C12orf43 ZNF195 HJV CPE SCN10A
AMN1 SLC22A4 SLC45A1 DENND3 XPNPEP1 ANKRD12 DUSP10 MYO1C EHD4 MFSD6 PGC LETM2 TMX4 TAX1BP3 ARL9 IL19 FBXL13 CYP26B1 BAGE5 GATA1 ST3GAL2 NFIB FIGNL1 SBF2 LBH
CHRNA9 RNF220 GGA2 TNRC6C WSCD2 COMMD7 ARRDC2 FBXO9 CHIC2 TTLL12 CFAP206 VWCE FDPS NADK TAC1 ZC3HC1 LHX2 RBM47 AMHR2 F2R CD300A WDFY2 RAC2 OR11H12 BAIAP2
ST6GAL1 CYBRD1 GOSR2 HPCAL1 CYP1A1 MCM3 GFI1 AKR1C1 SNU13 VPS18 NCKIPSD ACSF3 SLC36A1 NR0B2 MORN3 BBS12 CLDN15 SIK3 STARD9 SLC6A4 BEX4 PYY2 CYP3A43 ARNT PXN
METTL13 CROCCP3 ANK1 ANKRD10 ATP5IF1 YWHAZ FHIT ZC3H6 MCM2 ITSN2 H4C5 LINC03006 PPP1R15A MEX3B CCDC167 AGPAT4 CHP1P2 SMAD3 PRKAA1 DCAF6 CNTNAP1 ARID1A PGRMC2 USP2 ZHX3
SLC44A2 PDE11A CLCN3 BNIP3L SFI1 TBC1D5 B3GALT2 ANKRD46 CASS4 PIP5K1B SYT10 NOTCH3 DAPP1 ASIC4 EIF2S2 FRMD4A SLC39A8 ZNF683 LINC00310 HINT1 PACRGL GATA6 R3HDM4 GSN ANXA6
XIAP TRA2B PARD3 MFAP3L TOX ZNF148 ORAI3 NCOA7 DNAJB8 PIGG CLHC1 CPED1 RPL6 RYBP MEF2C OR2AT4 HAND1 VEGFA CHP2 ENOX2 THEMIS2 LRRC37A3 SYNRG UBR5 RGCC
ZNF823 LAPTM4B CACNG6 MARF1 SFXN4 BCAS1 NCAN GNB1 PID1 HES4 ALDH1A2 PIP4K2A PLLP GUCA1B CELF3 NPY4R BBS10 MGMT CCDC34 DEDD2 PLSCR2 TMEM204 ZNF565 RFT1 HPR
PRICKLE3 TMEM74B YPEL4 EHD1 ABCA9 ACER3 BCOR TMPRSS4 HMGXB4 HECTD4 PRG2 EXOSC9 AMFR EIF4G3 CRIP1 GOT2 LMX1B WWOX BIRC2 PHAF1 AGO2 MOCOS STIM1 STOML3 TCFL5
TM9SF4 TREM1 MSRB2 AIRIM HOXB2 COXFA4 REXO1L1P NUP153 DNAJB2 OPHN1 MRFAP1L1 CDC42SE1 ATP8B1 DEFB115 ESYT1 HPCAL4 CCDC22 AIMP2 ARL6IP1 SNX8 EGLN1 SPI1 ADGRA2 FBLN2 SORBS1
TBL1X RAB11FIP1 STYXL1 DGKD ERMAP GALK2 HK1 NABP1 CREBBP PRKCA DENND5B EGFL7 MRPL1 ATP6V0D1 SPR NFASC MUL1 PROCA1 IFNL3 ALG10B SSH1 NDUFAF2 HBS1L HMGXB3 MSS51
LAPTM5 RILP TFAM TSPAN32 NEDD4L PPP1R14C MAGEA10 PHOSPHO2 SLC38A7 EIF5A YBX1 CFAP161 CXXC5 TCP11L1 RAB20 TLR10 LINC01098 SLC30A1 HLX PQBP1 HNMT AKIRIN2 PSAP DSTYK OGG1
ABCC4 TXNDC5 WDCP GPR158 ZBTB16 HOXB1 LMO2 TIMM29 TMBIM1 RRAGA TMEM39A HPS1 PRNP TBCD PTPN18 GRWD1 NBAS TMEM174 SH3GLB2 ZNF77 CERS2 DYNLT5 LACTB MOCS1 ZNF688
APTX DNAJB12 OLA1 FZR1 CSMD1 PARD3B COL23A1 CDCP1 CPXM1 RNF213 DSCR4 OR52A5 THRB LRTM1 SRPK2 PTPRF CAPN2 MYO18A RALB TNIP1 CD69 MID1IP1 LIMK2 FADS2 TRAPPC10
MME MAP3K14 TMEM216 ACSL6 RAD23A GPRIN2 FUBP3 FAM32A CAV1 CHCHD2 CANX SESN2 UROD TXNRD1 DRAM1 CRB2 MPPE1 GLRX2 AGER GOLIM4 MITF ZNF253 ADORA2B CTAGE1 TSC22D1
FBXO7 LHFPL2 F2RL3 RFK PPP1R15B ABCC1 NOX5 USF1 HEXIM1 ALAS1 WWP2 ODF2 BEST1 TDH MEIS1 SMYD3 PSMA4 TRIO BPGM CHST6 THOC1 FNIP2 NYAP1 ZEB2 BMX
PRDM7 COL12A1 RPA2 ITPRID2 PLCG2 FECH PRPSAP2 NPPB USP48 DARS2 VXN RBM18 CMAS MIR22HG TMEM244 KDM7A PLTP SYF2 MED13L RAPGEF1 FHL3 SPATA46 SYT2 BBOX1 WNT9A
TRAPPC9 SMUG1 INHA ZSCAN5B UMODL1 CNOT7 NFKBIB CDC42EP1 DAGLA PRR5 RHOG ZNF709 PPFIA3 MRPS18A PAQR7 PECAM1 MYH14 HNRNPA3 CYLD PKM FBXW2 ACTA1 MXD1 KDM2B MDC1
CMTR1 FAM184A ZNF184 MTSS1 KRT2 STAT5B TMEM131 LRRC55 SOCS7 TPGS1 PHLDA1 CHST11 KLF1 CIBAR1 TBC1D1 DDX27 C2CD2 AKR1E2 TNRC6B ETFA F8A3 GALNT10 ATP8B2 AKAP19 ARTN
GNS STIM2 ERI3 ZSCAN9 SAYSD1 ABO TRPS1 CDC42BPG PTBP1 MBTPS1 ASB10 ATP5MC3 ARHGAP26 SLC61A1 C20orf203 PLXDC1 DHX15 TXNDC2 LEF1-AS1 PAQR9 GM2A TTC32 EXO5 SQSTM1 ZNF778
MRTFB IQSEC2 ATP2A3 SNX27 LYN EPM2AIP1 CTDSP1 LRRC7 GRID1 STEAP1B NFATC3 PLK1 TES NDNF RXRA HPSE2 SV2B SPHK2 METTL22 CHD6 PURG RPS6KA2 ATG4C TRIM72 ARFGEF1
AGRP PPT2 VILL LRRC8C ZDHHC19 AGO1 TSPAN5 SZRD1 STK17A TIMP3 MRPL55 DEGS1 GP6 METAP1 HEPH NME6 TBKBP1 SLC13A3 441493 EDEM1 IMMT EDARADD DNALI1 ASIC3 AFG1L
PICALM CYFIP1 TSN RNF139 TMT1A GOLGA1 TEX35 CCNDBP1 HDDC2 HEPACAM2 SNAPC5 RORA UGCG RGS14 AVL9 ZFP69B CCDC90B CKB HERPUD2 MRC2 SNRNP48 UTP3 DNAAF10 AK2 SGK1
PODN ELF3 ACTN4 TOX2 NOS3 VAPA PPP1R3B AGK SEC22C CPNE9 VANGL1 PSD2 SKA1 AGAP1 TMEM63B UTS2 LIF-AS2 RBM45 BEST3 KCNS1 HPN ETV3 KU-MEL-3 DHCR24 H4C8
TOMM7 ATL2 SPINK4 TIPARP WNK4 CD14 PSPH PRDM10 RFFL FNTB KLF2 ATP6V0E2 GPR35 ALDH7A1 SH2D2A SHC2 DAB1 NRCAM PLAGL2 ARHGAP5-AS1 HMGCR MMD ANO8 MICAL3 RPP25
RREB1 PSMD8 ADIPOR1 RIPOR3 LRP6 MLLT1 USP16 NKAIN1 TUBB1 AGTRAP CLYBL DCT PHKB LCA5 CRYM LDHD SIGLEC6 MRPS23 PAX7 NHSL3 ZNF546 ELOVL6 UACA KRT8 NIF3L1
TMEM14C ARV1 ABCA6 MELTF CIBAR2 ADAMTS3 CNIH4 EPAS1 TRAF3 RPS6KA1 SARS1 ZBTB8A BHLHA15 CNKSR3 GRAP2 DCTN6 LIPA ST3GAL1 KCTD20 ANO10 ERMN GATD3 LAMB1 ALX4 C4orf50
FLNC ZBED5 CTCFL CDT1 HTRA2 MTFP1 ACBD4 GNGT2 TNS1 GDPD4 NEK6 PSMC4 LYZL2 CMKLR1 NENF ZSCAN32 NSDHL EPPK1 PCIF1 SPTLC1 HMX3 EEA1 SMC1A SDC3 ANGPT2
SF3A2 LRP11 PRKAR2B C2CD3 SNX9 IKZF1 PCOLCE2 SLC7A5P2 ZNF678 ITFG1 MAGEA8 DCAF7 CLCA1 CCDC91 OR10V1 ITPKB CMYA5 MPHOSPH9 CFAP70 SLC48A1 ELMOD2 CHRNA6 CWH43 CMIP TMEFF2
TANC1 NSD1 PCBD1 TM6SF1 PFDN6 TNNI2 CDC42SE2 KLHL35 MYLK4 TUBB4B STON2 MRPL34 CBS SDK2 ST3GAL4 TNRC6A KIF19 LEO1 PROKR1 KRT10 CREB3L3 OTUD5 TJP2 PRAG1 PIGR
ATP1A1 PRMT2IP BPESC1 ABHD3 MTRF1L CTTN GRK6 GPAT3 OR7A17 SLC10A4 POLR3E PLA2G6 OXNAD1 DCP2 BLVRA LYZL1 WDR13 RANBP9 ZNF611 ANTKMT FIGNL2 CDH4 PTCH1 AGFG1 MIGA2
NCLN USP9X NFIA C10orf55 E2F1 DLG5 CYP11A1 LUC7L2 DPF1 TNRC18 FKBP5 TPPP NADK2 SELENOH KDM4C S100Z STOM CEACAM18 NAPEPLD F11R ARID3A MPL NCOR2 PGAP3 KSR1
TPRG1L DLC1 TMCC1 SIAH2 ITPR1 ZNF692 MEF2D EXTL1 ZNF347 BLOC1S2 PIKFYVE MFGE8 ENTHD1 CD58 SCD OAF PDCL3 CDC42 USP32 RASIP1 MRM1 FDFT1 TRIM6 PIK3AP1 THRA
ZNF706 DACT3 ATP5F1D CTBP2 IRF2BPL SGMS1 SEC14L1 ADAM19 NDUFAF6 JOSD2 TGFB2 BOD1 PSMB7 PIGC COL9A2 ALKBH7 SLC7A7 CLN8 TENT5D MMP15 ZNF384 RRAGC NRIP3 EMID1 MBNL1
CDC27 ITPR2 DENND6B RCSD1 KCNJ3 UBE2V1 PTGDR2 SKIDA1 PLXND1 ICAM4 C1GALT1 REM2 HCG9 MAPKAPK2 KEL ANGPTL4 ZSCAN21 COL26A1 COQ7 ERICH6 NSMAF KIF13B EFNA4 PAPPA DMBX1
LONRF2 ALDH4A1 CTIF SPN FER1L6-AS2 ESYT2 MYRF ELOVL1 GJC2 SNAI3 TMEM217 DHRS7B MSX2 NPNT POLR1A PIGV SLC7A11 GALNT6 G6PC1 TPCN1 STC2 BZW2 LASP1 SETD3 KPNA6
SSU72 DNAJA4 TIFAB STAM GALNT12 TRIM38 LIPC LINGO1 NBEAL2 AIDA CLDN3 DNAJC1 KCNK1 STARD10 MYT1 PDCD4 GRPEL1 KCNN4 PKP4 SERPINH1 HHEX CDC42BPA NRROS BMERB1 PLPP7
ASAP1 PILRB FBXO5 LRFN1 CUBN CALML5 ROPN1L EHF DNAJC28 KLHDC3 WNT4 BPTF PHC2 ZNF79 TMCC2 AGPAT3 MINK1 DNAJC6 MAT2A CD63 STT3B SLC25A4 ADD2 CCDC8 HCN1
SMIM19 ANXA2 MID1 CHD1 THNSL2 GYPC RDH14 MSTO1 NDUFV2 GNA15 ZDHHC17 CSF3 PFKFB4 TANK LHX6 LARP4 FBXW11 SPSB1 SCARB1 UBXN8 TMED4 MLLT11 RUBCN ST7 ATG9B
PCGF3 FHL2 NHERF1 MRTFA PDLIM1 CLDN8 HMGB2 DMTN OR51B4 DHRS13 AVPR2 OAZ1 NKX6-3 MRAP2 PHF20 PTGES3 OTUD3 TBX18 KIAA1614 AFF1 MORC3 MPV17L2 PNMT GPR176 ZNF670
MTCL1 PHF21A RNASEH2C COL4A5 RTN4 EEF2K HAPSTR1 LY6G5C HIVEP1 ARL6IP6 CUX2 PLEKHG1 ZFP36L2 MYO1G H2BC8 PDIK1L UCP3 NDUFV1 CARTPT RELN DYNC1I2 SH3GL1 HMGN2 ODC1 LHPP
NGDN KIF26A BSDC1 POU3F1 PTTG1IP CNTRL SFMBT2 KMT5C TOR1A ZNF609 SLC35F6 TGM1 STK10 RFWD3 CHRNA5 NPPA STRBP CPQ SUDS3 OPN1LW NFATC2 ERMP1 KHDRBS2 BCHE SAMD4A
TAL2 SWI5 GFOD1 CENPL TAL1 ASPRV1 ACKR1 MAP3K8 NPR2 SNUPN PRTG HOXA1 RAB10 PTGS1 ZNF648 AMBRA1 RPS9 PRKACB NTF3 DHX32 OPA1 DENND1A APOF RNF144A ITGB1
XPR1 DOCK9 SLC37A4 TBC1D24 RFESD FMNL2 RPLP1 CSPG4 GLI4 SLC9A9 NPL PI16 RAB27B IER5 TPTE LIMD1 INPP5D RAPGEF5 PRF1 TIPE1 RAB33B SOX5 TRIM67 PDIA5 MEIS2
PIEZO1-AS1 VPS37A DRC7 EPHX1 SNX22 CPEB4 CAVIN2 POC1B SLC25A42 RECK ZCCHC7 ZAP70 IL15RA ADAMTS14 SLC37A3 CSTF1 RIC3 DCTD ASB9 GPR37L1 BEND3P1 HMG20B MAP2K5 ATP2B4 CDC5L
LTV1 PRPF19 STK24 ENDOD1 CFLAR CALU PTK2B NUDT4 EFNA5 LCNL1 ACYP2 GTPBP1 INTU SCAI CCL28 SLC38A8 MTREX CLNK CPSF4L FOXO4 SAMSN1 AGPAT1 MERTK RNF19A ZBTB47
LEP CFAP263 MYBPHL ECH1 KHK TSEN2 TOMM20 NPHP4 PXDC1 CTSL3P MICALL2 IFT56 GPSM3 VCAM1 LGR5 RDH12 TOR2A AMOTL1 ELAPOR2 TSPAN17 ETS2-AS1 SLC20A1 GPATCH1 CDK5RAP1 HMCN1
BATF HNRNPD KCTD2 HTR3C CRYBA4 H4C3 MTMR10 POLL MAT1A ADAMTS9 SSH3 SKAP1 RASGRF1 FER1L6 MIEN1 UBASH3A CLDN23 SEMA3C EBLN2 ARL6IP4 TUBB6 KDM1A VAPB TUT1 SYNGAP1
LNPEP SOBP WDR74 TSKU RAD1 ERCC1 TENT5B TRARG1 DTL CITED1 ZNF33B MNMIP1 ZC3H14 GMCL1 KDM8 C3orf18 MOB3C SLC26A5 STK17B SFXN5 COL9A1 OLIG3 DAP GLUL MIMS2
CDIN1 EEF1A2 POLR1C KIAA0513 HS1BP3 DNAJC16 MAN1A1 EPCAM CIAO3 CLASP1 KIAA0319L EMP2 LATS1 ZNF474 MFSD1 MDGA1 DAAM1 TBC1D7 ATP4A ZNF518B PSMG4 LINC01270 VBP1 RTL4 ZNF644
MPIG6B RAB33A FAF1 KLK2 SLC37A1 RHBDL2 SHLD1 XXYLT1 VPS53 HBP1 ACER1 ZNF321P RNF121 SAMTOR CYTL1 MRPS22 DNPH1 CNNM2 IL6R TANC2 MCC NAXD DPH3 KMT2E KIF14
RHCE NDUFS2 SPIDR IL4 ATP11A OAT FAM187B MAPK13 RABEP2 ACOT8 RASSF5 AP5S1 OR2T1 S100A11 ANXA2R IL21R TCP11L2 USP6NL RNF182 UNC5A FGD5 POLR3H KIF26B PRRG3 SAE1
ST6GALNAC1 IL36A FBN1 IL33R GNPDA2 DBF4B WDR64 KCND2 FAM178B ZNF775 STRIP2 MAPKAPK3 ZNF641 ABRAXAS1 SH3BGRL2 SSBP3 RAD51AP2 IGSF10 BAHCC1 PRDM15 RERE SOCS3 ACTR1B LCMT2 CRYAA
MXRA7 ADGRB3 SAMD9 WNT7B ELOVL5 ABTB2 VPS13D MEGF11 TMEM94 GAS2L1 CD46 ATPAF2 GAB2 ZSCAN22 NAF1 HTRA4 PARD6B MRPL27 DLX1 NUP42 SFSWAP CLLU1 UBN1 ZFAT CS
NT5DC4 SERINC5 CBX4 NKX3-1 PLCG1 CCPG1 CIT DHX34 SMAP2 GALC RGS18 TFRC LINC00052 ALAD CD2 RHBDL3 EZH1 YEATS2 SETMAR CNNM3 DENND4A TF LOXL4 DHX35 SAMD8
PGBD2 SERP2 SLC25A24 CEP85L FAM171A1 CFB POGK DNHD1 HNRNPA1 ZNF107 C1orf226 TMCC3 LNPK INTS6L GRM4 CTNNBL1 FUNDC1 CEP350 DPM2 HSPA9 DIPK2A TGM3 AKT1S1 ZMYND8 SMURF1
LPGAT1 FAM193B VPS37B SWAP70 NINJ2-AS1 PLEC PCCB TNPO1 YWHAH CBX6 ZC3H15 SACK1A NDUFB7 NEK7 PIH1D1 ARHGEF12 NSFL1C SLC45A3 SHKBP1 SLIT3 LRRTM1 FAIM2 APEX2 TOR1B SND1-IT1
ZNF45 KLHDC7A GPN2 MDM4 STIMATE PLCH2 CEP63 HSP90AB1 VCF1 KIF13A CD248 RIPK2 SCGB1A1 ATG16L2 CNR1 DHTKD1 FBXL12 TXNDC8 LINC03040 PCK1 TPK1 CACYBP TTC7A EEF1A1 TRMT11
FOXD2 SLC15A1 ESM1 RANBP3 TSC22D3 GRHL3 CSF2 PTAFR ZMAT4 ALDH1A3 ARL15 HARBI1 CCNY TMC6 KCNK5 EFNA3 SREBF2 EMC3 CLCNKB PLAAT3 NSD2 RFC2 MYH10 LGALS7 NDST2
CLDN4 FBXO46 TUSC3 MICU1 STXBP5 TMEM141 TNK2 ELP2 YES1 CD33 ANK3 GPR137 MRPL32 SIPA1 ATP6V0A2 ZBTB39 ASAH2 C2CD4A SUV39H1 TBL2 DYNC2I1 C4A RBBP6 TRPM1 PRPSAP1
PTGFRN RPL8 BLOC1S4 RFX2 SPINT2 INF2 ISG20 ASH2L CDC16 C6orf52 DPEP3 METTL27 APOB ID2 CPLX2 ZC3HAV1 ZBTB17 PITPNA TPGS2 ACP2 ASIP MYNN FGF5 ASB16 HSPG2
MCF2L2 SLC12A7 TAOK3 GC SLC37A2 C4orf46 SPRY1 EZR TCP10L PPP2R1A KIF5B TEAD1 ADAMTSL4 CALM2 OTUB1 TNFAIP3 SSTR3 PPP1R9B QTMAN SMIM1 ITPKA CCND3 LRRC37A11P RAN MAP3K12
TRIM55 ABHD5 DCP1A LRRN2 GNPAT KCNT2 SLC29A1 FKBP15 ATM IL16 ODAD4 HDC LYL1 LINC00494 IVNS1ABP UBE2F EVI5 KCNG3 ARMC8 ABCB8 NEB SLC22A13 SPAG9 GRIP1 MAN2A1
GJD3 SMURF2 LINC01973 TMEM158 RPS19BP1 KLF6 CCDC32 CYP2S1 ZBTB40 ABT1 UQCRH CNOT4 RND2 SYNJ2 CIZ1 PITPNC1 IL20 RASA3 KIAA1755 EPB42 MYG1 ISYNA1 CD52 MEG3 RCAN3
GAR1 PLAGL1 SLC4A1 ENPP3 PPARD RHPN1 IL36B C14orf93 DRAXIN CDK6 THBS1 TENM1 DELE1 ODF1 DSC3 FAM181B PNRC1 WIPF3 NHLRC4 HDAC4 LRRC43 DAGLB P4HA2 STPG4 ACVR1
ASB5 PHF2 MOB1B FCER2 SPDEF FIS1 NIM1K RALGPS1 PTPN7 SLC26A1 NTRK1 C8orf76 ID1 CA8 GADD45G ERMARD NOTCH1 IL22 PIM1 RNF170 FUT6 GP9 NFATC2IP FMC1 TBC1D23
JUNB MLXIP ANKFY1 TXK DUX4 C21orf58 RBFOX3 PTPRH SCAMP1 NUCB1 BAX TLN1 GPR42 MIIP HMBS SORD KRABD3 CTSB FUT5 NRBF2 BMPR1A HTR5A GATA2 JADE1 TRAF3IP2
DSN1 L1CAM FRYL AGPAT5 ZNF311 DOK2 ZMIZ1 CALR CALD1 OSCP1 WEE1 AP1M1 FBL PCDH7 RINL KMT5A ZBTB48 CEACAM16 SLC39A3 KMT2B GRHPR AQP10 CAPZB ENTPD1 SLC30A6
TSPAN13 H2AC6 PPA2 CCDC26 TMEM135 TET3 SDE2 S100A10 WNT5B ARRDC4 SLC66A1 LZTFL1 PREX1 NXF3 SYT3 ARHGAP12 ATG4D FGFR3 FCRL5 OXA1L CDH22 NOP53 ARAP3 NAA11 TMEM14B
TNFSF9 CUL4A ADSL PELI2 ETV1 GLRX CYB5D2 PDRG1 IGF2BP2-AS1 BMS1 CD8A ECE1 PTMS EPOR NFYB RMND5B RAB21 AP4E1 TRIB1 EBP AGPAT2 ASCC1 BCDIN3D ZC3H18-DT ASIC2
NIPAL2 CNTNAP2 H2AZ2 G3BP2 TOMM40 PLXNA4 ELF4 SEC23IP MTMR2 TMOD1 CD82 PROSER2 PSMD3 ADGRV1 SERPINB1 CNOT10 ITGB5 SLC30A10 MRFAP1 EPRS1 MLLT10 PABIR3 MAPRE2 HEPHL1 PODXL
ANXA11 ATP2C1 TUBA1C TBPL1 TMEM125 IL15 OSBPL3 FOXRED1 PTCH2 PPARGC1B CBFA2T3 ITLN2 PYCR2 LPIN1 COX18 TMPPE CWC25 EPB41L4A-DT DLK1 RCOR1 VAV3 GPR50 FAHD1 LY86 SUSD1
CREB3L1 ZNF398 EEIG1 FAM20B NNMT PYGM ITGA2B SMIM29 UQCR10 CSTPP1 DAB2 IFNGR2 FLT1 NUDT9 GDF2 MOK CDYL SLC25A25 CFAP210 ADCY7 VPS9D1 GPR68 WT1-AS MFN2 ZNF44
FURIN WDR48 LRFN2 ZMIZ2 TMEM164 MAD1L1 HOMEZ PSAT1 RPS11 BNIP5 SIRAL2 ZFP36L1 RASGEF1B DLG1 POLA2 ST8SIA6 TSPAN9 KLF9 SLC39A11 TPR CELF5 KARS1 RAI14 SPON2 SNX11
MRPS24

Chromatin Immunoprecipitation, PMID 17420275 (1):
- BCL2L1 (BCL2 like 1)

Chromatin Immunoprecipitation, PMID 19735555 (2):
GPR162, ZXDC

Chromatin Immunoprecipitation, PMID 21232177 (1):
- AHSP (alpha hemoglobin stabilizing protein)

Electrophoretic Mobility Shift Assay, PMID 10734088 (1):
CYBB

Electrophoretic Mobility Shift Assay, PMID 18698092 (1):
- TBXA2R (thromboxane A2 receptor)

Electrophoretic Mobility Shift Assay, PMID 19212333 (1):
WT1

Electrophoretic Mobility Shift Assay, PMID 19279013 (1):
- RNASE2 (ribonuclease A family member 2)

Electrophoretic Mobility Shift Assay, PMID 19556247 (1):
- AGGF1 (angiogenic factor with G-patch and FHA domains 1)

Electrophoretic Mobility Shift Assay, PMID 21041734 (1):
CCR3

Electrophoretic Mobility Shift Assay, PMID 2461328 (1):
- HBB (hemoglobin subunit beta)

Electrophoretic Mobility Shift Assay, PMID 2734104 (1):
HBG1

Electrophoretic Mobility Shift Assay, PMID 8677751 (1):
- EPO (erythropoietin)
